Rationale for Combining the BCL2 Inhibitor Venetoclax with the PI3K Inhibitor Bimiralisib in the Treatment of IDH2- and FLT3-Mutated Acute Myeloid Leukemia
Rationale for Combining the BCL2 Inhibitor Venetoclax with the PI3K Inhibitor Bimiralisib in the Treatment of IDH2- and FLT3-Mutated Acute Myeloid Leukemia. Katja Seipel, et al. Int J Mol Sci. 2022 Oct;23(20):12587. PMC9604078, F1

Schematic representation of signaling pathways in myeloid cells. The inducible growth factor receptor FLT3 signals via PI3K-AKT-mTOR and RAS-MEK-ERK (black arrows). FLT3-ITD, a constitutively active growth factor receptor, additionally induces PTPN11-STAT5 (red arrows). Activated cytokine receptors signal via Janus kinase (JAK)-signal transducer and activator of transcription (STAT) pathway. Signal transduction leads to inhibition of the tumor suppressor p53 and induction of the anti-apoptotic BH3 proteins BCL2, BCL-XL, and MCL1, thereby promoting proliferation and cell growth of myeloid cells. Oncogenic functions are indicated in red, tumor suppressor functions in green, chemical inhibitors in blue.

Candidate Homo sapiens genes, from OCR of the figure and alias matching: IDH2, TET2, PDK1, MTOR, BMI1, CDKN1A, FLT3, PTPN11, TP53, MCL1, BCL2, STAT3, MDM2
